An enzyme

Name of this enzyme: Transferred to 1.14.14.25
EC 1.14.13.98
Class: Oxidoreductases > Acting on paired donors, with incorporation or reduction of molecular oxygen > With NADH or NADPH as one donor, and incorporation of one atom of oxygen into the other donor

Comment:
* Transferred entry: cholesterol 24-hydroxylase. Now EC 1.14.14.25, cholesterol 24-hydroxylase

History:
* EC 1.14.13.98 created 2005, deleted 2016
